Compound: Meleagrin
KEGG compound C22168

[Properties]
- Formula: C23H23N5O4
- Exact mass: 433.1750
- Mol weight: 433.46

[Reactions]
- Glandicoline B + S-Adenosyl-L-methionine <=> Meleagrin + S-Adenosyl-L-homocysteine (R12443, EC 2.1.1.-)

[Pathways]
- Staurosporine biosynthesis (map00404)
- Biosynthesis of secondary metabolites (map01110)

[Classification]
- Secondary metabolites in pathway maps [br08011.html] > Biosynthetic pathways and modules of secondary metabolites

[Cross-references]
- CAS: 71751-77-4
- PubChem: 405226359
